# ILK
Organism: Homo sapiens

Complexes listed under this subunit:
ILK, LIMS2 [PDB; PDB:3ixe]
LIMS1, ILK [PDB; PDB:3f6q, PDB:2kbx, PDB:4hi9, PDB:4hi8]
IPP complex: LIMS3, LIMS4, LIMS1, ILK, LIMS2, PARVA [SIGNOR]
ILK, PARVA [PDB, hu.MAP2; PDB:3kmu, PDB:6mib, PDB:3rep, PDB:3kmw]
HT_DM_Cluster292: ILK, PARVG, PARVB, PARVA [Compleat; PMID 22036573]
PIP complex: LIMS4 x2, LIMS1, ILK, PARVB, PARVA [Compleat; PMID 15872073]
ILK-PARVB-ARHGEF6 complex: ILK, ARHGEF6, PARVB [CORUM, Compleat; PMID 15897874]
ILK-PINCH-Parvin complex, LIMS2-PARVB variant: ILK, LIMS2, PARVB [ComplexPortal; PMID 19074270, 14755292, 35089438, 30367047]
ILK-LIMS2-PARVA complex: ILK, LIMS2, PARVA [CORUM, ComplexPortal; PMID 20717960, 35089438, 14755292, 30367047, 19074270; PDB:6MIB]
ILK-PINCH-Parvin complex, LIMS1-PARVB variant: LIMS1, ILK, PARVB [ComplexPortal; PMID 19074270, 14755292, 35089438, 30367047; PDB:2KBX, PDB:3F6Q, PDB:4HI8]
ILK-LIMS1-PARVA complex: LIMS1, ILK, PARVA [CORUM, ComplexPortal; PMID 20717960, 35089438, 14755292, 30367047, 19074270; PDB:2KBX, PDB:6MIB, PDB:4HI8, PDB:3F6Q]